LYL1 (LYL1 basic helix-loop-helix family member)
Homo sapiens, CollecTRI

Content: signed transcription factor to target gene interactions collected from curated and text-mined resources

Activated targets (5):
- ANGPT2 (angiopoietin 2): ExTRI, SIGNOR, TRRUST; PMID 22792348
- BRCA1 (BRCA1 DNA repair associated): ExTRI, NTNU curated; PMID 18160048
- ERG (ETS transcription factor ERG): ExTRI, NTNU curated, SIGNOR, TRRUST; PMID 21536859
- ID1 (inhibitor of DNA binding 1): ExTRI, NTNU curated; PMID 18160048
- MEF2C (myocyte enhancer factor 2C): Pavlidis2021, SIGNOR; PMID 21261500

Repressed targets (2):
- CD4 (CD4 molecule): ExTRI, GEREDB; PMID 17486074
- NFKB1 (nuclear factor kappa B subunit 1): TRRUST; PMID 10023675

Targets with no sign in the literature, counted as activated by default (6):
- CCND3 (cyclin D3): ExTRI; PMID 18160048
- CREB1 (cAMP responsive element binding protein 1): GEREDB; PMID 18160048
- NKX3-1 (NK3 homeobox 1): ExTRI, NTNU curated; PMID 22848398
- STMN1 (stathmin 1): ExTRI, TRRUST; PMID 23000483
- TAL1 (TAL bHLH transcription factor 1, erythroid differentiation factor): ExTRI; PMID 22848398
- TRMT1 (tRNA methyltransferase 1): ExTRI; PMID 19608273
